ModelSEED biochemistry: EC 1.7.7

11 reactions.

RXN-1161.c (rxn28196): Nitrite + 6 Reduced-ferredoxins <=> H2O + NH3 + 6 Oxidized-ferredoxins. EC 1.7.7.-; not balanced as written (MI:H:5/O:-1|CI:7)
Ammonia:ferredoxin oxidoreductase (rxn05893): 2 H2O + NH3 + 6 Oxidizedferredoxin <=> 7 H+ + Nitrite + 6 Reducedferredoxin. EC 1.7.7.1; KEGG R00790; also called Ferredoxin--nitrite reductase; ferredoxin--nitrite reductase, putative; not balanced as written (CI:-6)
ferredoxin-nitrite reductase (rxn19701): 2 H2O + NH3 + 6 Oxidized-ferredoxins <=> 7 H+ + Nitrite + 6 Reduced-ferredoxins. EC 1.7.7.1; MetaCyc FERREDOXIN--NITRITE-REDUCTASE-RXN; also called ammonia:ferredoxin oxidoreductase
ferredoxin-nitrite reductase (rxn27852): 2 H2O + NH3 + 6 Oxidized-ferredoxins <=> 7 H+ + Nitrite + 6 Reduced-ferredoxins. EC 1.7.7.1; MetaCyc FERREDOXIN--NITRITE-REDUCTASE-RXN; also called ammonia:ferredoxin oxidoreductase; obsolete duplicate of rxn19701
Ferredoxin--nitrite reductase (rxn28197): 2 H2O + NH3 + 5 Oxidized-ferredoxins <=> 7 H+ + Nitrite + 6 Reduced-ferredoxins. EC 1.7.7.1; not balanced as written (MI:Fe:2/R:8/S:2|CI:6)
ferredoxin--nitrite reductase, putative (rxn31219): 7 H+ + Nitrite + 6 Reducedferredoxin <=> 2 H2O + NH3 + 6 Oxidizedferredoxin. EC 1.7.7.1; KEGG R00790; also called Ammonia:ferredoxin oxidoreductase; Ferredoxin--nitrite reductase; not balanced as written (CI:6); obsolete duplicate of rxn05893, rxn32447, rxn35317
Ferredoxin--nitrite reductase (rxn32447): 7 H+ + Nitrite + 6 Reducedferredoxin <=> 2 H2O + NH3 + 6 Oxidizedferredoxin. EC 1.7.7.1; KEGG R00790; also called Ammonia:ferredoxin oxidoreductase; ferredoxin--nitrite reductase, putative; not balanced as written (CI:6); obsolete duplicate of rxn05893, rxn31219, rxn35317
Ammonia:ferredoxin oxidoreductase (rxn35317): 7 H+ + Nitrite + 6 Reducedferredoxin <=> 2 H2O + NH3 + 6 Oxidizedferredoxin. EC 1.7.7.1; KEGG R00790; also called Ferredoxin--nitrite reductase; ferredoxin--nitrite reductase, putative; not balanced as written (CI:6); obsolete duplicate of rxn05893, rxn31219, rxn32447
nitrite:ferredoxin oxidoreductase (rxn05894): H2O + Nitrite + 2 Oxidizedferredoxin <=> 3 H+ + Nitrate + 2 Reducedferredoxin. EC 1.7.7.2; KEGG R00791; not balanced as written (CI:-2)
assimilatory nitrate reductase (rxn17266): H2O + Nitrite + 2 Oxidized-ferredoxins <=> 3 H+ + Nitrate + 2 Reduced-ferredoxins. EC 1.7.7.2; MetaCyc 1.7.7.2-RXN; also called assimilatory ferredoxin-nitrate reductase; ferredoxin-nitrate reductase; nitrate (ferredoxin) reductase; nitrite:ferredoxin oxidoreductase
Ferredoxin-Nitrite Reductase (rxn34010): H2O + NH3 + 3 Oxidizedferredoxin + Mitochindrial Hydroxide <=> Nitrite + 3 Reducedferredoxin. EC 1.7.7.2; not balanced as written (CPDFORMERROR)